ModE2 - Burkholderia
Burkholderia, RegPrecise 3

Biological process: Molybdopterin biosynthesis
Effector: Molybdate
Regulator family: ModE
Regulator type: Transcription factor
Genomes: Burkholderia xenovorans LB400 (4 genes); Burkholderia vietnamiensis G4 (8 genes); Burkholderia sp. 383 (4 genes); Burkholderia glumae BGR1 (5 genes)
Most common sites: CGTAATATACGTAACTTCATAACG, CGTAATATACACACGGACATAACG, CGTAATATAGCGCTCTTAATAACG, CGTTATCACCTTCAGTACATAACG, CGTAATATACCCGTCGATACAACG, CGTTGTAAAGGTCGGTATATTACG

Regulated gene orthologs, most conserved first:
- Bxe_B1193 (Conserved hypothetical protein): 3 of 4 genomes (Bxe_B1192, Bcep18194_B2795, bglu_2g05500)
- modE2 (Molybdate-responsive transcriptional regulator ModE2, ModE family): 3 of 4 genomes (Bxe_B1193, Bcep18194_B2794, bglu_2g05510)
- modA2 (Molybdate ABC transporter, substrate-binding protein): 3 of 4 genomes (Bxe_B1190, Bcep1808_7470, bglu_2g05480)
- modCB2 (Molybdate ABC transporter, ATP-binding/permease fused protein): 3 of 4 genomes (Bxe_B1189, Bcep1808_7469, bglu_2g05470)
- mopI (Molybdopterin-binding protein): 2 of 4 genomes (Bcep18194_C7726, bglu_2g05490)
- nifQ (Nitrogenase FeMo-cofactor synthesis molybdenum delivery protein NifQ): 1 of 4 genomes (Bcep18194_C7727)
